Class: catalytic receptor

Ligands:
1. Approved drug: olaratumab (antibody, binding, selective; pIC50 9.2; human)
2. Approved drug: olaratumab (antibody, binding, selective; pKd 10.4; human)
3. Approved drug: nintedanib (inhibitor, inhibition; pIC50 7.2; human; PMID 18559524)
4. Approved drug: quizartinib (inhibitor, inhibition; pKd 8.0; human; PMID 19754199)
5. Approved drug: vimseltinib (inhibitor, inhibition; pIC50 6.0; human)
6. AC710 (inhibitor, inhibition; pKd 8.9; human; PMID 24900421)
7. BPR1R024 (inhibitor, inhibition; pIC50 7.3; human; PMID 34606263)
8. CHMFL-KIT-64 (inhibitor, inhibition; pIC50 7.6; human; PMID 31250638)
9. CP-673451 (inhibitor, inhibition, selective; pIC50 8.0; human; PMID 15705896)
10. ENMD-2076 (inhibitor, inhibition; pIC50 7.2; human; PMID 19320489)
11. PDGF receptor tyrosine kinase inhibitor II (inhibitor, inhibition; pIC50 6.0; mouse; PMID 11855980)
12. PP121 (inhibitor, inhibition; pIC50 8.7; human; PMID 18849971)
13. cediranib (inhibitor, inhibition; pIC50 7.4; human; PMID 15899831)
14. compound 8h [PMID: 21561767] (inhibitor, inhibition; pIC50 8.9; human; PMID 21561767)
15. compound 8h [PMID: 22765894] (inhibitor, inhibition; pIC50 8.5; human; PMID 22765894)
16. compound 8i [PMID: 22765894] (inhibitor, inhibition, non-selective; pIC50 8.7; human; PMID 22765894)
17. crenolanib (inhibitor, inhibition; pKd 8.7; human; PMID 22745105)
18. dovitinib (inhibitor, inhibition; pIC50 6.7; human; PMID 15598814)
19. elenestinib (inhibitor, inhibition; pIC50 8.4; human)
20. ibcasertib (inhibitor, inhibition; pIC50 9.0; human; PMID 28004478)
21. ilorasertib (inhibitor, inhibition; pIC50 8.0; human; PMID 22935731)
22. lucitanib (inhibitor, inhibition; pIC50 7.9; human; PMID 22304225)
23. masitinib (inhibitor, inhibition; pIC50 6.3; human; PMID 19789626)
24. seralutinib (inhibitor, inhibition; human)
25. sitravatinib (inhibitor, inhibition, non-selective; pIC50 7.5; human; PMID 26675259)
26. toceranib (inhibitor, inhibition; pKi 8.3; human; PMID 12091352)
27. velzatinib (inhibitor, inhibition; pIC50 7.3; human; PMID 36728508)

Target: platelet derived growth factor receptor alpha
Family: Type III RTKs: PDGFR, CSFR, Kit, FLT3 receptor family
Genes: human PDGFRA; mouse Pdgfra; rat Pdgfra